Echinenone (cpd05499) in ModelSEED biochemistry

formula C40H54O, charge 0, mass 550.0; SMILES CC1=C(/C=C/C(C)=C/C=C/C(C)=C/C=C/C=C(C)/C=C/C=C(C)/C=C/C2=C(C)C(=O)CCC2(C)C)C(C)(C)CCC1; InChIKey QXNWZXMBUKUYMD-QQGJMDNJSA-N

Synonyms: 4-keto-beta-carotene; 4-oxo-beta-carotene; aphanin; beta,beta-caroten-4-one; myoxanthin

KEGG C08592; MetaCyc CPD-7850; ChEBI 4746; BiGG echin

Formed in:
- beta-Carotene => Echinenone (rxn03648)
- O2 + beta-Carotene + Donor-H2 <=> H2O + 2 H+ + Echinenone + Acceptor (rxn24669, EC 1.14.99.-)
- O2 + beta-Carotene + Reducedferredoxin <=> H2O + Echinenone + Oxidizedferredoxin (rxn34637)
- 2 O2 + beta-Carotene + 2 Donor-H2 <=> 3 H2O + Echinenone + 2 Acceptor (rxn42234, EC 1.14.99.63)
- 4,4-dihydroxy-beta,beta-carotene => H2O + Echinenone (rxn42730)
- 2 O2 + 4 H+ + beta-Carotene + 2 Donor-H2 <=> 3 H2O + Echinenone + 2 Sulfur-Acceptors (rxn53940)
Consumed in:
- Echinenone => 3-Hydroxyechinenone (rxn07392, EC 1.14.13.-, 1.14.13.129)
- Echinenone => Canthaxanthin (rxn07394)
- NADH + O2 + H+ + Echinenone => H2O + NAD + 3-Hydroxyechinenone (rxn15689, EC 1.14.13.129)
- O2 + Echinenone + Donor-H2 <=> H2O + 2 H+ + Canthaxanthin + Acceptor (rxn24670, EC 1.14.99.-)
- O2 + Echinenone + Donor-H2 <=> H2O + Acceptor + 3-hydroxy-4-keto-beta,beta-carotene (rxn24697, EC 1.14.15.24, 1.14.99.-)
- Echinenone => 3-Hydroxyechinenone (rxn31724, EC 1.14.13.-)
- NADH + O2 + H+ + Echinenone => H2O + NAD + 3-Hydroxyechinenone (rxn39821)
- O2 + Echinenone + Donor-H2 <=> H2O + Acceptor + 4'-hydroxyechinenone (rxn41242)
- Echinenone + 2 Plastoquinol-9 => H2O + beta-Carotene + 2 Plastoquinone A (rxn44810)
- 2 O2 + Echinenone + 2 Donor-H2 <=> 3 H2O + Canthaxanthin + 2 Acceptor (rxn45258)
- O2 + 2 H+ + Echinenone + Donor-H2 <=> H2O + Sulfur-Acceptors + 3,4-didehydroisozeaxanthin (rxn49749)
- 2 O2 + 4 H+ + Echinenone + 2 Donor-H2 <=> 3 H2O + Canthaxanthin + 2 Sulfur-Acceptors (rxn53941)